Pathway figure: Activation of p38 MAPK downstrem of TNFR1
Paper: The p38 MAPK Pathway in Rheumatoid Arthritis: A Sideways Look. Andrew R Clark, et al. Open Rheumatol J. 2012;6:209-219. PMC3460412, F1
Possible Homo sapiens genes, matched automatically to the figure's text: TNF, TRADD, TRAF2, TRAF5

Caption: Activation of p38 MAPK downstrem of TNFR1. Engagement of TNFR1 by trimeric TNF promotes a structural change in the cytoplasmic domain of the receptor (which is itself trimeric). The cytoplasmic death domain of TNFR1 then mediates recruitment of the adaptor protein TRADD (TNF receptor associated death domain protein). This provides a platform for recruitment of additional proteins that include the kinase RIP1 (receptor interacting protein 1), TNF receptor associated factors (TRAFs) 2 and 5, cellular inhibitors of apoptosis proteins (cIAPs) 1 and 2 and, it is thought, the E2 enzymes UBC13 and UEV1. From here, the picture of signaling events becomes a little blurred, because: i) a number of entities in the complex possess ubiquitin E3 ligase activity (namely the TRAFs and the cIAPs); ii) some ubiquitin modifications of proteins in the complex have not been consistently identified in different labs; and iii) downstream events have often been studied in the context of signaling to NF-κB or JNK rather than p38 MAPK. K63-linked polyubiquitination of the TRAFs themselves or of RIP have been implicated in downstream signaling. A more recent notion is that transmission of the signal depends on the generation of unanchored polyubiquitin chains []. TAK1 is next recruited to the complex via interactions between polyubiquitin chains and TAK1 binding proteins (TABs), which possess poly-ubiquitin binding domains []. TAK1 proteins that are brought together at polyubiquitin chains then phosphorylate and activate one another. K63-linked ubiquitination of TAK1 itself may also be involved in the activation of p38 MAPK [].
